Type: phenotype
Organism: Homo sapiens

Curated causal relations that act on it:
- CEBPA (CCAAT/enhancer-binding protein alpha) up-regulates the activity of [this phenotype] (indirect).
  Evidence (PMID 19706798; Mus musculus, hematopoietic stem cell): Conditional cebpa deficiency in adult mice blocks the transition from common myeloid progenitors (CMP) to granulocyte monocyte progenitors (GMP) resulting in the accumulation of myeloid blasts
- EGR1 (Early growth response protein 1) up-regulates [this phenotype] (indirect).
  Evidence (PMID 1864967; Homo sapiens, U-937 cell): Finally, we demonstrate that dexamethasone, an inhibitor of monocytic differentiation, blocks the associated increases in EGR-1 and EGR-2 expression. Taken together, the results indicate that the EGR-1 and EGR-2 early response genes are involved in the induction of myeloid leukemia cell differentiation along the monocytic lineage and in the activation of human monocytes.
- EGR2 (E3 SUMO-protein ligase EGR2) up-regulates [this phenotype] (indirect).
  Evidence (PMID 1864967; Homo sapiens, U-937 cell): Finally, we demonstrate that dexamethasone, an inhibitor of monocytic differentiation, blocks the associated increases in EGR-1 and EGR-2 expression. Taken together, the results indicate that the EGR-1 and EGR-2 early response genes are involved in the induction of myeloid leukemia cell differentiation along the monocytic lineage and in the activation of human monocytes.
- FLI1 (Friend leukemia integration 1 transcription factor) up-regulates the activity of [this phenotype] (indirect).
  Evidence (PMID 23320737; Mus musculus, hematopoietic stem cell): The transcription factor Fli-1 regulates monocyte, macrophage and dendritic cell development in mice
- JUN (Transcription factor Jun) up-regulates [this phenotype] (indirect).
  Evidence (PMID 17041602; Mus musculus, hematopoietic stem cell): These results show that restoration of c-Jun expression rescues the myelomonocytic differentiation block in preleukemic PU.1-knockdown bone marrow cells, suggesting that c-Jun is a critical downstream target in PU.1-knockdown HSCs.
- SPI1 (Transcription factor PU.1) up-regulates the activity of [this phenotype] (indirect).
  Evidence (PMID 8079170; Mus musculus, hematopoietic stem cell): Mice carrying a mutation in the PU.1 locus were generated by gene targeting. Homozygous mutant embryos died at a late gestational stage. [...]An invariant consequence of the mutation was a multilineage defect in the generation of progenitors for B and T lymphocytes, monocytes, and granulocytes. Thus, the developmental programs of lymphoid and myeloid lineages require a common genetic function likely acting at the level of a multipotential progenitor.
- SPI1 (Transcription factor PU.1) up-regulates [this phenotype] (indirect).
  Evidence (PMID 20861919; Homo sapiens): In the myeloid compartment, Gfi1 is part of a regulatory network that determines lineage fate decision between granulocyte and monocyte/macrophage development. In this compartment, Gfi1 antagonizes the function of the transcription factor Pu.1. Pu.1 promotes monocytic differentiation, whereas Gfi1 enhances granulocytic differentiation.

Regulated entity: Monocyte_differentiation
Identifier: SIGNOR-PH101